Organism: Homo sapiens

Complexes listed under this subunit:
- [this subunit] x4 [PDB; PDB:5j0b, PDB:6d49, PDB:6d4a, PDB:6d48, PDB:5ihb, PDB:7aw6, PDB:5j06]

Subunit: CD33